# ALDH2, aldehyde dehydrogenase, mitochondrial-like (Macaca mulatta)

Lipid-related gene in the LIPID MAPS Proteome Database (LMP013767). Gene ID 713451.

Alternate names: aldehyde dehydrogenase, mitochondrial-like; mitochondrial aldehyde dehydrogenase 2;
Map Location: chromosome:11